Hexachlorocyclohexane
Mus musculus, Comparative Toxicogenomics Database, MeSH D001556

Hexachlorocyclohexane results in decreased activity of protein:
- Cat, Gsr (PMID 11349524)
- Ache (PMID 20663516)
- Arsa (PMID 16818664)
- Bche (PMID 20455324)

Hexachlorocyclohexane results in decreased expression of protein:
- Gja1, Tjp1 (PMID 11532877)
- Ldha, Ldhb (PMID 6164129)
- Esr1 (PMID 21278053)

Hexachlorocyclohexane results in increased activity of protein:
- Casp3 (PMID 19221147)
- Cyp1a1 (PMID 15620088)
- Ggt1 (PMID 11349524)

Hexachlorocyclohexane results in increased expression of protein:
- Tlr4, Tnf (PMID 28177269)
- Gja1 (PMID 35413382)

Hexachlorocyclohexane results in increased phosphorylation of protein:
- Mapk1, Mapk3 (PMID 16818664)
- Gja1 (PMID 12807735)

Hexachlorocyclohexane affects the localization of protein:
- Gja1, Tjp1 (PMID 11532877)

Hexachlorocyclohexane affects the activity of protein:
- Cdipt (PMID 2579070)

Hexachlorocyclohexane results in increased expression of mRNA:
- Fos (PMID 7531829)

Interactions in context:
- A mutant form results in increased susceptibility to Hexachlorocyclohexane (PMID 2445499)
- Hexachlorocyclohexane inhibits the reaction [[Resveratrol co-treated with Ascorbic Acid co-treated with Thioctic Acid co-treated with Vitamin E] results in increased activity of ACHE protein] (PMID 20663516)
- Hexachlorocyclohexane inhibits the reaction [[Resveratrol co-treated with Ascorbic Acid co-treated with Thioctic Acid co-treated with Vitamin E] results in increased activity of BCHE protein] (PMID 20663516)
- Plant Extracts inhibits the reaction [Hexachlorocyclohexane results in decreased activity of CAT protein] (PMID 11349524)
- Hexachlorocyclohexane binds to and results in increased activity of ESR1 protein (PMID 20209442)
- W 7 inhibits the reaction [Hexachlorocyclohexane results in increased expression of FOS mRNA] (PMID 7531829)
- Plant Extracts inhibits the reaction [Hexachlorocyclohexane results in increased activity of GGT1 protein] (PMID 11349524)
- 2-(2-amino-3-methoxyphenyl)-4H-1-benzopyran-4-one inhibits the reaction [Hexachlorocyclohexane affects the localization of GJA1 protein] (PMID 12807735)
- 2-(2-amino-3-methoxyphenyl)-4H-1-benzopyran-4-one inhibits the reaction [Hexachlorocyclohexane results in increased phosphorylation of GJA1 protein] (PMID 12807735)
- [Hexachlorocyclohexane co-treated with Malathion] results in decreased activity of GSR protein (PMID 16718366)
- [Hexachlorocyclohexane co-treated with Permethrin] results in decreased activity of GSR protein (PMID 16718366)
- Plant Extracts inhibits the reaction [Hexachlorocyclohexane results in decreased activity of GSR protein] (PMID 11349524)
- 2-(2-amino-3-methoxyphenyl)-4H-1-benzopyran-4-one inhibits the reaction [Hexachlorocyclohexane results in increased phosphorylation of MAPK1 protein] (PMID 12807735)
- AG 1879 inhibits the reaction [Hexachlorocyclohexane results in increased phosphorylation of MAPK1 protein] (PMID 12807735)
- Hexachlorocyclohexane inhibits the reaction [Estradiol results in increased phosphorylation of MAPK1 protein] (PMID 21278053)
- Hexachlorocyclohexane results in increased phosphorylation of and results in increased activity of MAPK1 protein (PMID 12807735)
- 2-(2-amino-3-methoxyphenyl)-4H-1-benzopyran-4-one inhibits the reaction [Hexachlorocyclohexane results in increased phosphorylation of MAPK3 protein] (PMID 12807735)
- AG 1879 inhibits the reaction [Hexachlorocyclohexane results in increased phosphorylation of MAPK3 protein] (PMID 12807735)
- Hexachlorocyclohexane inhibits the reaction [Estradiol results in increased phosphorylation of MAPK3 protein] (PMID 21278053)
- Hexachlorocyclohexane results in increased phosphorylation of and results in increased activity of MAPK3 protein (PMID 12807735)
- Hexachlorocyclohexane inhibits the reaction [Bucladesine results in increased expression of STAR mRNA] (PMID 10993823)
- Hexachlorocyclohexane inhibits the reaction [Bucladesine results in increased expression of STAR protein] (PMID 10993823)
- [Lipopolysaccharides co-treated with Hexachlorocyclohexane] results in increased expression of TLR4 protein (PMID 28177269)
- [Lipopolysaccharides co-treated with Hexachlorocyclohexane] results in increased expression of TNF protein (PMID 28177269)

Effects on cell and tissue processes:
- Hexachlorocyclohexane results in decreased gap junction-mediated intercellular transport, in Sertoli Cells, Cell Line (PMID 35413382)
- Hexachlorocyclohexane results in increased inflammatory response, in Lung (PMID 28177269)
- [Hexachlorocyclohexane results in increased inflammatory response] which results in increased leukocyte migration, in Lung (PMID 28177269)
- [Lipopolysaccharides co-treated with Hexachlorocyclohexane] results in increased inflammatory response, in Lung (PMID 28177269)
- [[Lipopolysaccharides co-treated with Hexachlorocyclohexane] results in increased inflammatory response] which results in increased leukocyte migration, in Lung (PMID 28177269)
- [Lipopolysaccharides co-treated with Hexachlorocyclohexane] results in decreased macrophage migration, in Pulmonary Alveoli, Macrophages (PMID 28177269)
- [Ascorbic Acid co-treated with Vitamin E co-treated with Thioctic Acid] inhibits the reaction [Hexachlorocyclohexane results in increased membrane lipid catabolic process], in Testis (PMID 21452598)
- Hexachlorocyclohexane results in increased membrane lipid catabolic process, in Testis (PMID 21452598)
- Hexachlorocyclohexane results in increased membrane lipid catabolic process, in Placenta (PMID 8983165)
- Hexachlorocyclohexane results in increased membrane lipid catabolic process, in Fetus (PMID 8983165)
- Hexachlorocyclohexane results in increased negative regulation of cellular metabolic process, in Sertoli Cells, Cell Line (PMID 35413382)
- Hexachlorocyclohexane results in increased neutrophil migration, in Lung, Neutrophils (PMID 28177269)
- [Lipopolysaccharides co-treated with Hexachlorocyclohexane] results in increased neutrophil migration, in Lung, Neutrophils (PMID 28177269)
- Hexachlorocyclohexane results in decreased plasma membrane organization, in Neurons, Hybrid Cells (PMID 28774849)
- Hexachlorocyclohexane inhibits the reaction [Potassium Chloride results in increased positive regulation of cytosolic calcium ion concentration], in Neurons, Hybrid Cells (PMID 28774849)
- Hexachlorocyclohexane results in decreased regulation of organ growth, in Testis (PMID 21452598)
- Hexachlorocyclohexane results in increased response to oxidative stress, in Placenta (PMID 8983165)
- Hexachlorocyclohexane results in increased response to oxidative stress, in Fetus (PMID 8983165)
